alpha-tocopherol transfer protein
KEGG ortholog K24455
Symbol: TTPA

Diseases:
- Ataxia with isolated vitamin E deficiency (AVED) (H00981)

Functional classification:
- KEGG Orthology (KO) > Not Included in Pathway or Brite > Unclassified: metabolism > Cofactor metabolism

Genes in model organisms:
- Homo sapiens (human): TTPA
- Mus musculus (house mouse): Ttpa
- Rattus norvegicus (rat): Ttpa
- Danio rerio (zebrafish): ttpa

References:
- Arita M et al. Human alpha-tocopherol transfer protein: cDNA cloning, expression and chromosomal localization. Biochem J 306 ( Pt 2):437-43 (1995) PMID:7887897
